Reaction: Receptor JAK complex + Interferon alpha-1 <-> IFNRJ (SABIO-RK)

Mus musculus: enzyme, Ifna1 (P01572), Cntfr (O88507), Jak1 (P52332), Cntfr (O88507), Jak1 (P52332), Ifna1 (P01572). Source: Control mechanism of JAK/STAT signal transduction pathway (PMID 12527385).
  - Receptor JAK complex + Interferon alpha-1 => IFNRJ; tissue liver; unimolecular rate constant 0.02 s^-1, bimolecular rate constant 2e+07 M^-1 s^-1